Organism: Hydrogenobacter thermophilus (strain DSM 6534 / IAM 12695 / TK-6)

Sub-pathway: pimeloyl-CoA from pimelate
Step 1 of 1: 6-carboxyhexanoate--CoA ligase, gene bioW (HTH_1774), UniProt D3DK66, EC 6.2.1.14
  heptanedioate + ATP + CoA = 6-carboxyhexanoyl-CoA + AMP + diphosphate [RHEA:14781]
  Cofactors: Mg(2+)
  Function: Catalyzes the transformation of pimelate into pimeloyl-CoA with concomitant hydrolysis of ATP to AMP.
  Evidence for the pathway: by sequence model

Pathway: pimeloyl-CoA biosynthesis (metabolic intermediate metabolism) in Hydrogenobacter thermophilus (strain DSM 6534 / IAM 12695 / TK-6).
